2-amino-2'-deoxyadenylo-succinate synthase
EC 6.3.4.25
Class: Ligases > Forming carbon-nitrogen bonds > Other carbon-nitrogen ligases
Systematic name: dGMP:L-aspartate ligase (ADP-forming)
Also called: purZ (gene name)

Reaction
- ATP + dGMP + L-aspartate = ADP + phosphate + 2-amino-2'-deoxy-N6-[(2S)-succino]adenylate

Reactions in KEGG
- ATP + dGMP + L-Aspartate <=> ADP + Orthophosphate + N6-Succino-2-amino-2'-deoxyadenylate (R12786)

Substrates
- ATP; dGMP; L-aspartate

Products
- ADP; phosphate; 2-amino-2'-deoxy-N6-[(2S)-succino]adenylate

Pathways
- Purine metabolism (map00230)

Comment
- The enzyme, characterized from a number of bacteriophages, participates in the biosynthesis of dZTP, which replaces dATP in the genome of these phages.

Orthologs
- 2-amino-2'-deoxyadenylo-succinate synthase (purZ, K24972)

History
- EC 6.3.4.25 created 2021

References
- Zhou Y et al. A widespread pathway for substitution of adenine by diaminopurine in phage genomes. Science 372:512-516 (2021) PMID:33926954
- Sleiman D et al. A third purine biosynthetic pathway encoded by aminoadenine-based viral DNA genomes. Science 372:516-520 (2021) PMID:33926955
